Reactive oxygen species–mediated pathogenic signaling and the Nrf2 cytoprotective axis in periodontal tissue
Oxidative stress and antioxidant pathways in the pathogenesis of periodontitis and peri-implantitis: mechanistic insights and therapeutic potentials. Nada Tawfig Hashim, et al. Front Oral Health. 2026 Apr 29;7(NA). PMC13168080, F3

Reactive oxygen species–mediated pathogenic signaling and the Nrf2 cytoprotective axis in periodontal tissue. Excessive production of reactive oxygen species (ROS) activates pathogenic intracellular signaling pathways, including MAPK cascades (p38, JNK, ERK), leading to activation of transcription factors such as NF-κB and AP-1. These pathways promote expression of pro-inflammatory cytokines, matrix metalloproteinases (MMPs), and other mediators responsible for extracellular matrix degradation and periodontal tissue destruction. ROS also induce mitochondrial dysfunction, oxidative damage to proteins and lipids, and amplification of inflammatory responses. The Nrf2 cytoprotective axis functions as a critical antioxidant defense mechanism. Under oxidative stress, Nrf2 dissociates from Keap1 and translocates to the nucleus, where it induces expression of cytoprotective genes, including HO-1, glutathione synthesis enzymes, and detoxifying enzymes. Dysregulation or impairment of Nrf2 signaling results in reduced antioxidant capacity, enhanced oxidative stress, and progressive periodontal tissue damage. This figure was created by the authors using FigureLab
